Pathway figure: 8a exerts neuroprotective activity by regulating the KEAP1-NRF2 pathway, reducing oxidative stress, cell apoptosis and ferroptosis
Paper: N-butylphthalide (NBP) and ligustrazine (TMP) triazole hybrids target the KEAP1-NRF2 pathway to inhibit ferroptosis and exert brain neuroprotectivity. Guangyu Li, et al. Redox Biol. 2025 Oct;86(NA). PMC12398878, F9
Automatic matches of the figure's words to Homo sapiens gene names (unchecked): CAT, CRAT, SOD1, SOD2, SOD3, GABPA, NFE2L2, HMOX1

Caption: 8a exerts neuroprotective activity by regulating the KEAP1-NRF2 pathway, reducing oxidative stress, cell apoptosis and ferroptosis. This figure was created with Biorender (www.biorender.com)
